A glycan

## Properties
* Mass: 1055.9
* Composition: (Gal)2 (GalNAc)2 (Neu5Gc)1

This glycan is (Gal)2 (GalNAc)2 (Neu5Gc)1.
KEGG glycan G06247

## Cross-references
* CCSD
* GlyTouCan: G37222EI
* JCGGDB: JCGG-STR012300
